deltorphin II, Ala(2)-
organism not stated, Comparative Toxicogenomics Database, MeSH C060209

Deltorphin II, Ala(2)- results in increased activity of protein:
- OPRD1 (PMID 23818586)

Interactions in context:
- deltorphin II, Ala(2)- binds to and results in increased activity of OPRD1 protein (PMID 11698066)
- deltorphin II, Ala(2)- results in increased activity of [OPRD1 protein binds to OPRM1 protein] (PMID 23818586)
- phenylalanyl-cyclo(cysteinyltyrosyl-tryptophyl-ornithyl-threonyl-penicillamine)threoninamide promotes the reaction [deltorphin II, Ala(2)- results in increased activity of [OPRD1 protein binds to OPRM1 protein]] (PMID 23818586)
